CYP71BN1, Cytochrome P450 (MITE MITE0000091; uniprot K4CI56, genpept AGK82807.1)

Organism: Solanum lycopersicum
Cluster: lycosantalonol, β-phellandrene (MIBiG BGC0001322)
Cofactors: Heme, Fe

Reaction 1: oxidation. CYP71BN1 catalyzes the two-step oxidation of lycosantalene to lycosantalonol 
  CC(C)=CCC/C(C)=C\CCC1(C)C2CC3C(C2)C31C => CC(C)=CCCC(C)(O)C(=O)CCC1(C)C2CC3C(C2)C31C (Two-step sequential oxidation of lycosantalene to lycosantalonol.) [intermediate]
  reaction SMARTS: [#6:1]-[#6:2](=[#6:4]-[#6:5]-[#6:6]-[#6:7](=[#6:9]-[#6:10]-[#6:11]-[#6:12]1(-[#6:19]2(-[#6:20])-[#6:16]3-[#6:17]-2-[#6:18]-[#6:14]-1-[#6:15]-3)-[#6:13])-[#6:8])-[#6:3]>>[#6:1]-[#6:2](=[#6:4]-[#6:5]-[#6:6]-[#6:7](-[#6:9](-[#6:10]-[#6:11]-[#6:12]1(-[#6:19]2(-[#6:20])-[#6:17]3-[#6:16]-2-[#6:15]-[#6:14]-1-[#6:18]-3)-[#6:13])=[#8])(-[#8])-[#6:8])-[#6:3]
  evidence: Heterologous expression; doi:10.1021/ja508477e

References: doi:10.1021/ja508477e, doi:10.1371/journal.pone.0119302